MNXR156311: 1 Acyl sn glycerol nC181d9 exchange

Reaction: 1 Acyl sn glycerol nC181d9 [side 1] = 1 Acyl sn glycerol nC181d9 [side 2]
Mass and charge balanced. Transport between compartments.
Compounds:
- 1 Acyl sn glycerol nC181d9 (MNXM1091643; biggM:1ag181d9)

The same reaction in each source database:
- BiGG EX_1ag181d9_e (1 Acyl sn glycerol nC181d9 exchange): 1 Acyl sn glycerol  nC181d9 [model boundary] = 1 Acyl sn glycerol  nC181d9 [extracellular]
